MNXR156724: EX b DASH D DASH glucose

Reaction: B DASH D DASH glucose c [side 1] = B DASH D DASH glucose c [side 2]
Mass and charge balanced. Transport between compartments.

The same reaction in each source database:
- BiGG EX_b_D_glucose_e (EX b DASH D DASH glucose): B DASH D DASH glucose c [model boundary] = B DASH D DASH glucose c [extracellular]
- BiGG GLCBt (Glucosetransport(uniport)): B DASH D DASH glucose c [cytosol] = B DASH D DASH glucose c [extracellular]
- BiGG GLCBtg (Cytoplasm2glycosome,glucose): B DASH D DASH glucose c [peroxisome] = B DASH D DASH glucose c [cytosol]
